EC 3.4.16.6: carboxypeptidase D (BRENDA)
Reaction: preferential release of a C-terminal arginine or lysine residue
Class: Hydrolases > Acting on peptide bonds (peptidases) > Serine-type carboxypeptidases
Synonyms: Carboxypeptidase D, carboxypeptidase Kex1, cereal serine carboxypeptidase II, CP-MII.1, CP-MII.2, CP-MII.3, CP-WII, CPD, CPDW-II, CPW, EC 3.4.12.1, EC 3.4.16.1, EC 3.4.21.13, gene KEX1 serine carboxypeptidase, h-TLL, Kex-1 endopeptidase, Kex-1 protease, Kex1, KEX1 carboxypeptidase, Kex1 protease, KEX1 proteinase, KEX1DELTAp, Kex1p, KexA, Saccharomyces cerevisiae KEX1 gene product, serine carboxypeptidase B-like protease, wheat carboxypeptidase II

Remington, S.J.; Breddam, K. Carboxypeptidases C and D (1994), Methods Enzymol., 244, 231-248.
Organisms: Saccharomyces cerevisiae, Triticum aestivum
Substrates and products: specificity [Saccharomyces cerevisiae, Triticum aestivum]
Inhibitors (-): diisopropyl fluorophosphate [Saccharomyces cerevisiae, Triticum aestivum]

Liao, D.I.; Breddam, K.; Sweet, R.M.; Bullock, T.; Remington, S.J. Refined atomic model of wheat serine carboxypeptidase II at 2.2-A resolution (1992), Biochemistry, 31, 9796-9812.
Organisms: Triticum aestivum
Subunits: dimer
Crystal structure: crystal structure at 2.2 A resolution

Dmochowska, A.; Dignard, D.; Henning, D.; Thomas, D.Y.; Bussey, H. Yeast KEX1 gene encodes a putative protease with a carboxypeptidase B-like function involved in killer toxin and alpha-factor precursor processing (1987), Cell, 50, 573-584.
Organisms: Saccharomyces cerevisiae
Natural substrates and products: role in the processing of both the alpha-pheromone and the killer toxin precursors

Shilton, B.H.; Thomas, D.Y.; Cygler, M. Crystal structure of Kex1deltap, a prohormone-processing carboxypeptidase from Saccharomyces cerevisiae (1997), Biochemistry, 36, 9002-9012.
Organisms: Saccharomyces cerevisiae
Protein: KEX1 (P09620)
Substrates and products: specificity; the enzyme has a narrow specificity for lysyl ar arginyl residues at the C-terminus of the substrate
Crystal structure: crystal structure of KEX1DELTAp, an enzyme form lacking the acidic and the membrane-spanning domain at 2.4 A resolution; structure of Kex1DELTAp, an enzyme that lacks the acidic domain and membrane-spanning portion of Kex1p
Names used: KEX1DELTAp

Latchinian-Sadek, L.; Thomas, D.Y. Secretion, purification and characterization of a soluble form of the yeast KEX1-encoded protein from insect-cell cultures (1994), Eur. J. Biochem., 219, 647-652.
Organisms: Saccharomyces cerevisiae
Natural substrates and products: additional information; comment, then products: involved in the C-terminal processing of the lysine and arginine residues from the precursors of K1 and K2 killer toxins and alpha-factor (mating pheromone) (not stated)
Substrates and products: benzoyl-Phe-Ala-Arg + H2O -> benzoyl-Phe-Ala + Arg; involved in the C-terminal processing of the lysine and arginine residues from the precursors of K1 and K2 killer toxins and alpha-factor (mating pheromone); products: (not stated)
Inhibitors (-): Cu2+ CuSO4; Hg2+ HgCl2; phenylmethylsulfonyl fluoride; Zn2+
Post-translational modification: glycoprotein
Subunits: x * 54219, calculation from nucleotide sequence
Molecular weight: 54219 x * 54219, calculation from nucleotide sequence
pI: 4.2
KM (mM): 0.335 Benzoyl-Phe-Ala-Arg
Organism: truncated KEX1 gene expressed in the baculovirus/insect cell system
pH Optimum: 5.5 6

Thomas, L.; Cooper, A.; Bussey, H.; Thomas, G. Yeast KEX1 protease cleaves a prohormone processing intermediate in mammalian cells (1990), J. Biol. Chem., 265, 10821-10824.
Organisms: Saccharomyces cerevisiae
Protein: expression in BSC-40 cells
Natural substrates and products: specific for the removal of basic amino acids from prohormone processing intermediates, in mammalian cells

Shilton, B.H.; Li, Y.; Tessier, D.; Thomas, D.Y.; Cygler, M. Crystallization of a soluble form of the Kex1p serine carboxypeptidase from Saccharomyces cerevisiae (1996), Protein Sci., 5, 395-397.
Organisms: Saccharomyces cerevisiae

Latchinian-Sadek, L.; Thomas, D.Y. Expression, purification, and characterization of the yeast KEX1 gene product, a polypeptide precursor processing carboxypeptidase (1993), J. Biol. Chem., 268, 534-540.
Organisms: Saccharomyces cerevisiae
Protein: KEX1 gene from Saccharomyces cerevisiae expressed using the baculovirus/insect cell system
Natural substrates and products: plays a role in polypeptide processing in yeast
Substrates and products: alpha-factor-Lys-Arg + H2O -> mature active alpha-factor + Lys + Arg (maturation takes place in sequential manner); benzoyl-Phe-Ala-Arg + H2O -> benzoyl-Phe-Ala + Arg; furylacryloyl-Ala-Arg + H2O -> furylacryloyl-Ala + Arg; furylacryloyl-Ala-Lys + H2O -> furylacryloyl-Ala + Lys; [Leu5]enkephalin-Arg6 + H2O -> ?; [Leu5]enkephalin-Lys6 + H2O -> ?; [Met5]enkephalin-Arg6 + H2O -> ?; [Met5]enkephalin-Lys6 + H2O -> ?
Metals and ions: Ca2+ (activates at low concentrations); Mg2+ (activates at low concentrations)
Inhibitors (-): 1-chloro-3-tosylamido-7-amino-2-heptanone; alpha-Factor KR; Enkephalin heptapeptides; Guanidinoethylmercaptosuccinic acid; Hg2+; leupeptin; phenylmethylsulfonyl fluoride
KM: 0.284 mM for Benzoyl-Phe-Ala-Arg; 0.516 mM for furylacryloyl-Ala-Arg; 0.962 mM for furylacryloyl-Ala-Lys
Specific activity: 22.5 µmol/min/mg
pH optimum: 6
pI: pI-value below pH 3.0
Purification: KEX1 gene from Saccharomyces cerevisiae expressed using the baculovirus/insect cell system

Sidyelyeva, G.; Fricker, L.D. Characterization of Drosophila carboxypeptidase D (2002), J. Biol. Chem., 277, 49613-49620.
Organisms: Drosophila melanogaster
Natural substrates and products: the enzyme functions in processing of proteins that transit the secretory pathway
Substrates and products: Dansyl-Phe-Ala-Arg + H2O -> Dansyl-Phe-Ala + Arg; activity of individual domains of the enzyme. Domain 1B is more active at neutral pH and greatly prefers C-terminal Arg over Lys, whereas domain 2 is more active at pH 5-6 and slightly prefers C-terminal Lys over Arg
Inhibitors (-): 4-[[(3,4-dinitrophenyl)carbonyl]amino]-2-(6-hydroxy-3-oxo-3H-xanthen-9-yl)benzoic acid; EDTA; Guanidinoethylmercaptosuccinic acid (domain 1B and domain); PCMB (domain 1B and domain)
KM: 0.208 mM for dansyl-Phe-Ala-Arg (pH 7.4, 37°C, domain 1B); 0.246 mM for dansyl-Phe-Ala-Arg (pH 5.7, 37°C, domain 2)
kcat: 3.86 s-1 for dansyl-Phe-Ala-Arg (pH 5.7, 37°C, domain 2); 32.6 s-1 for dansyl-Phe-Ala-Arg (pH 7.4, 37°C, domain 1B)
Variants: E353Q (cells infected with the mutant enzyme show considerable carboxypeptidase activity, mutation eliminates the activity of domain 1); E771Q (cells infected with the mutant enzyme show considerable carboxypeptidase activity, mutation eliminates the activity of domain 2)
pH optimum: 5-7 (wild-type enzyme); 5.6 (domain 1B); 7.4 (domain 2)
Cloning: individual domains of the enzyme are expressed in insect Sf9 cells using the baculovirus expression system. Medium from domain 1B-expressing cells and domain 2-expressing cells shows substantial enzymatic activity, whereas medium from domain 1A-expressing cells is not different from cells infected with wild-type virus. The individual domains 1A, 1B, and 2 are expressed in baculovirus under the polyhedrin promoter and with the signal peptide of the rat enzyme
Purification: domain 1B and 2 expressed in Sf9 cells using baculovirus expression system

Satoh, Y.; Kadota, Y.; Oheda, Y.; Kuwahara, J.; Aikawa, S.; Matsuzawa, F.; Doi, H.; Aoyagi, T.; Sakuraba, H.; Itoh, K. Microbial serine carboxypeptidase inhibitors. Comparative analysis of actions on homologous enzymes derived from man, yeast and wheat. [Erratum to document cited in CA142:109255] (2004), J. Antibiot., 57, 316-325.
Organisms: Triticum aestivum
Inhibitors (-): chymostatin (pH 5.6, 50% inhibition at 13000 nM, pH 6.5, 50% inhibition at 2200 nM. Comparison with inhibitory effect on other peptidases); ebelactone B (pH 5.6, 50% inhibition at 2100 nM, pH 6.5, 50% inhibition at 1500 nM. Comparison with inhibitory effect on other peptidases); lactacystin (pH 5.6, 50% inhibition at 1400 nM, pH 6.5, 50% inhibition at 4300 nM. Comparison with inhibitory effect on other peptidases); omuralide (i.e. (1S,4S,5R)-1-[(1S)-1-hydroxy-2-methylpropyl]-4-methyl-6-oxa-2-azabicyclo[3.2.0]heptane-3,7-dione, pH 5.6, 50% inhibition at 4.8 nM, pH 6.5, 50% inhibition at 2 nM. Comparison with inhibitory effect on other peptidases)
Names used: CPW; wheat carboxypeptidase II

O'Malley, P.G.; Sangster, S.M.; Abdelmagid, S.A.; Bearne, S.L.; Too, C.K. Characterization of a novel, cytokine-inducible carboxypeptidase D isoform in haematopoietic tumour cells (2005), Biochem. J., 390, 665-673.
Organisms: Homo sapiens, Rattus norvegicus
Protein: cytokine-inducible isoform CPD-N with incomplete N-terminal domain and intact domains II and III [Rattus norvegicus]
Substrates and products: dansyl-L-Ala-L-Arg + H2O -> dansyl-L-Ala + L-Arg [Homo sapiens, Rattus norvegicus]
Inhibitors (-): 1,10-phenanthroline (noncompetitive) [Homo sapiens, Rattus norvegicus]; DL-2-mercaptomethyl-3-guanidinoethylthiopropanoic acid (competitive) [Homo sapiens, Rattus norvegicus]
KM: 0.063 mM for dansyl-L-Ala-L-Arg (pH 5.6, 37°C) [Homo sapiens]; 0.132 mM for dansyl-L-Ala-L-Arg (pH 5.6, 37°C) [Rattus norvegicus]
Localisation: Golgi apparatus (mainly trans-Golgi network) [Homo sapiens]; nucleus (98% of enzymic activity) [Rattus norvegicus]
Source tissue: MCF-7 cell (exclusive expression of 180 kDa isoform) [Homo sapiens]; Nb2 cell (T-lymphoma cell, exclusive synthesis of isoform SPD-N) [Rattus norvegicus]; Nb2-Sp cell (lymphoma cell, exclusive synthesis of isoform SPD-N) [Rattus norvegicus]
Subunits: enzyme co-immunoprecipitates with protein phosphatase 2A and alpha4 phosphoprotein [Rattus norvegicus]
pH optimum: 5.6 [Rattus norvegicus]; 5.6 (and 6.5-7.0. Activity maximum at pH 5.6 is due to activity of domain II, at pH 6.5-7.0 due to domain I) [Homo sapiens]; 6.5-7 (and 5.6. Activity maximum at pH 5.6 is due to activity of domain II, at pH 6.5-7.0 due to domain I) [Homo sapiens]

Sidyelyeva, G.; Baker, N.E.; Fricker, L.D. Characterization of the molecular basis of the Drosophila mutations in carboxypeptidase D. Effect on enzyme activity and expression (2006), J. Biol. Chem., 281, 13844-13852.
Organisms: Drosophila melanogaster
Protein: enzyme encoded by silver gene svr
Variants: enzyme is encoded by silver gene svr. Mutant lines svrPG33 do not survive past the early larval stage, having a P-element insertion upstream of the initiation ATG. Mutant lines svr1 and svrpoi are viable, with silvery body color and poited wings. svr1 gene has a three-nucleotide deletion in exon 6, svrpoi has a 1072-bp duplication of the gene that introduces a stop codon into the open reading frame. Both mutations eliminate enzyme activity of the second carboxypeptidase-like domain, which reduces levels of the long forms of enzyme but does not affect the levels of the short forms

Kalinina, E.; Fontenele-Neto, J.D.; Fricker, L.D. Drosophila S2 cells produce multiple forms of carboxypeptidase D with different intracellular distributions (2006), J. Cell. Biochem., 99, 770-783.
Organisms: Drosophila melanogaster
Localisation: Golgi apparatus (enzyme isoforms bearing C-terminal tail sequence 2)
Source tissue: S-2 cell (Schneider 2 cell line, each splice variant of enzyme occurs in this cell line. Short enzyme forms containing a single carboxypeptidase domain are secreted from S2 cells, while long forms containing three carboxypeptidase domains, a transmembrane domain, and one out of two cytosolic domains are retained. C-terminal tail 2 leads to Golgi localization. The two C-terminal tails result in different internalization efficiencies from the cell surface)

Serviene, E.; Cepononyte, S.; Lebionka, A.; Melvydas, V. Influence of Kex1p and Kex2p proteases on the function of Saccharomyces cerevisiae K2 preprotoxin (2007), Biologija (Vilnius), 53, 35-38.
Organisms: Saccharomyces cerevisiae
Variants: studies of dependence of Saccharomyces cerevisiae K2 preprotoxin killing and immunity properties modulated by the action of Kex1p and Kex2p enzymes show that the lack of Kex1p carboxypeptidase 10times decreases toxin activity, and the deficiency of Kex2p endopeptidase completely removes killing ability
Names used: Kex1p

Heiman, M.G.; Engel, A.; Walter, P. The Golgi-resident protease Kex2 acts in conjunction with Prm1 to facilitate cell fusion during yeast mating (2007), J. Cell Biol., 176, 209-222.
Organisms: Saccharomyces cerevisiae
Variants: lack of the Kex1 protease results in fusion defects during yeast mating
Application: molecular biology (Kex2 and Kex1 may promote cell fusion by proteolytically processing substrates that act in parallel to Prm1 (pheromone-regulated membrane protein 1) as an alternative fusion machine, as cell wall components, or both)
Names used: Kex1

Hauptmann, P.; Lehle, L. Kex1 protease is involved in yeast cell death induced by defective N-glycosylation, acetic acid, and chronological aging (2008), J. Biol. Chem., 283, 19151-19163.
Organisms: Saccharomyces cerevisiae
Natural substrates and products: preferential release of a C-terminal arginine or lysine residue
Substrates and products: furylacryloyl-Ala-Arg + H2O -> furylacryloyl-Ala + Arg (activity assay)
Localisation: Golgi apparatus; membrane
pH optimum: 6.3 (activity assay)
Cloning: into the yeast shuttle vector pVT100-ZZ
Purification: using IgG-Sepharose
Names used: Kex1 protease; serine carboxypeptidase B-like protease

Pozzuolo, S.; Breme, U.; Salis, B.; Taylor, G.; Tonon, G.; Orsini, G. Efficient bacterial expression of fusion proteins and their selective processing by a recombinant Kex-1 protease (2008), Protein Expr. Purif., 59, 334-341.
Organisms: Kluyveromyces lactis
Natural substrates and products: preferential release of a C-terminal arginine or lysine residue
Metals and ions: Ca2+
Specific activity: 60 U/ml, purified truncated Kex-1-C611
Molecular weight: 58000 Da (calculated, truncated Kex-1-C611); 67000 Da (determined by SDS-PAGE, truncated Kex-1-C611)
Temperature optimum: 25 °C (cleavage assay)
Cloning: a truncated form of Kex-1, Kex-1-C611, is constructed comprising the amino acid residues from 104-611 and lacks the transmembrane domain
Purification: archieved by a two-step chromatographic process using cation-exchange, SP Sepharose, followed by anion-exchange, DEAE Sepharose FF resin
Application: biotechnology (Kex-1-C611 is proposed as a convenient biotechnological reagent for the cleavage of fusion proteins)
Names used: Kex-1 endopeptidase; Kex-1 protease

Morita, H.; Tomita, S.; Maeda, H.; Okamoto, A.; Yamagata, Y.; Kusumoto, K.; Amano, H.; Ishida, H.; Takeuchi, M. Serine-type carboxypeptidase KexA of Aspergillus oryzae has broader substrate specificity than Saccharomyces cerevisiae Kex1 and is required for normal hyphal growth and conidiation (2012), Appl. Environ. Microbiol., 78, 8154-8157.
Organisms: Aspergillus oryzae
Substrates and products: angiotensin 1 + H2O -> ? (truncated KexA releases amino acid residues from the C terminus of angiotensin I); benzoyl-Gly-Arg + H2O -> benzoyl-Gly + L-arginine (enzyme shows very low activity); benzyloxycarbonyl-Gly-Lys + H2O -> benzyloxycarbonyl-Gly + L-lysine (enzyme shows very low activity); benzyloxycarbonyl-Phe-Leu + H2O -> benzyloxycarbonyl-Phe + L-leucine (enzyme shows very low activity); benzyloxycarbonyl-Phe-Tyr-Leu + H2O -> benzyloxycarbonyl-Phe-Tyr + L-leucine; benzyloxycarbonyl-Tyr-Leu + H2O -> benzyloxycarbonyl-Tyr + L-leucine (enzyme shows very low activity); bradykinin I + H2O -> ? (truncated KexA releases amino acid residues from the C terminus of bradykinin I)
Inhibitors (-): EDTA (14% inhibition); monoiodo acetic acid (90% inhibition); PMSF (68% inhibition)
Function: malfunction (kexA deletion strain shows slightly lower growth speed. Deletion strain exhibits scarcely branched hyphae, whereas an kexA-overexpressing strain exhibits a hyperbranching phenotype)
Molecular weight: 58820 Da (truncated form, calculated from cDNA)
pH optimum: 5.5
pH stability: 5-8
Thermal stability: 40 °C (maximum temperature at which the enzyme has residual activity of over 60% relative to maximum activity)
Cloning: a truncated form of KexA (amino acid residues 1 to 526 of KexA), which lack the potential transmembrane region and the succeeding C-terminal sequence (amino acid residues 527 to 625 of KexA) is expressed by using a protein expression system with the pIECS3 vector and Aspergillus nidulans
Purification: using anion-exchange chromatography and gel filtration
Names used: KexA

Jin, T.; Fu, J.; Feng, X.J.; Wang, S.M.; Huang, X.; Zhu, M.H.; Zhang, S.H. SiRNA-targeted carboxypeptidase D inhibits hepatocellular carcinoma growth (2013), Cell Biol. Int., 37, 929-939.
Organisms: Homo sapiens
Function: malfunction (targeted reduction of CPD in Huh7 cells results in decreased growth and enhanced apoptosis of Huh 7 cells in vitro)
Expression: up-regulated (CPD is upregulated in human HCC cell lines and tumor tissues)
Source tissue: HEP-3B cell; Hep-G2 cell; Huh-7 cell; SMMC-7721 cell
Names used: Carboxypeptidase D

Carmona-Gutierrez, D.; Alavian-Ghavanini, A.; Habernig, L.; Bauer, M.A.; Hammer, A.; Rossmann, C.; Zimmermann, A.S.; Ruckenstuhl, C.; Buettner, S.; Eisenberg, T.; Sattler, W.; Malle, E.; Madeo, F. The cell death protease Kex1p is essential for hypochlorite-induced apoptosis in yeast (2013), Cell Cycle, 12, 1704-1712.
Organisms: Saccharomyces cerevisiae
Function: malfunction (absence of Kex1p diminishes HOCl-induced production of reactive oxygen species, apoptosis and protein modification); physiological function (protease Kex1p mediates HOCl-induced lethality)
Names used: Kex1p

Garcia-Pardo, J.; Grana-Montes, R.; Fernandez-Mendez, M.; Ruyra, A.; Roher, N.; Aviles, F.X.; Lorenzo, J.; Ventura, S. Amyloid formation by human carboxypeptidase D transthyretin-like domain under physiological conditions (2014), J. Biol. Chem., 289, 33783-33796.
Organisms: Homo sapiens
Subunits: monomer (the transthyretin-like domain belonging to the first catalytic domain of human metallocarboxypeptidase D (h-TTL) is a monomer in solution); the transthyretin-like domain belonging to the first catalytic domain of human metallocarboxypeptidase D (h-TTL) carboxypeptidase D aggregates under close to physiological conditions into amyloid structures, with the population of folded but aggregation-prone states being controlled by the conformational stability of the domain
Molecular weight: 8700 Da (gel filtration of the transthyretin-like domain belonging to the first catalytic domain of human metallocarboxypeptidase D (h-TTL))
Cloning: the transthyretin-like domain belonging to the first catalytic domain of human metallocarboxypeptidase D (residues 386-460, h-TTL), is cloned into the pET-22B vector to encode a C-terminal hexahistidine fusion protein. Expression carried out in Escherichia coli
Names used: Carboxypeptidase D; CPD; h-TLL (the transthyretin-like domain belonging to the first catalytic domain of human metallocarboxypeptidase D)

Thomas, L.; Morehouse, T.; Too, C. Testosterone and prolactin increase carboxypeptidase-D and nitric oxide levels to promote survival of prostate cancer cells (2012), Prostate, 72, 450-460.
Organisms: Homo sapiens
Function: malfunction (LNCap cells treated with CPD siRNA show a decreased NO production and cell viability, but increased apoptosis); physiological function (CPD-mediated production of nitrix oxide promotes the survival of LNCaP cells)
Expression: up-regulated (testosterone and prolactin increase carboxypeptidase D mRNA expression)
Source tissue: LNCaP cell
Names used: Carboxypeptidase D; CPD

Hu, Z.; Zhang, H.; Haley, B.; Macchi, F.; Yang, F.; Misaghi, S.; Elich, J.; Yang, R.; Tang, Y.; Joly, J.C.; Snedecor, B.R.; Shen, A. Carboxypeptidase D is the only enzyme responsible for antibody C-terminal lysine cleavage in Chinese hamster ovary (CHO) cells (2016), Biotechnol. Bioeng., 113, 2100-2106 .
Organisms: Cricetulus griseus
Protein: G3HR95
Function: physiological function (CpD is the only endogenous carboxypeptidase that cleaves antibody heavy chain C-terminal lysine in CHO cells. Knockdown of CpD by RNAi increases C-terminal lysine levels of antibodies, whereas there is no obvious change in C-terminal lysine levels when carboxypeptidase CpM, CpN, CpB, or CpE is knocked downIn a CpD knockout mutant, C-terminal lysine cleavage is completely abolished)
Source tissue: CHO cell
Names used: CPD